Organism: Homo sapiens

Steps (the source gives no order; links and order are inferred where one step's product is used by another):

(1) Complex assembly
Reaction: IL5 [extracellular region] + IL5RA/JAK2 -> IL5/IL5RA/JAK2 [integral to membrane]
Where:
  IL5RA/JAK2 = complex of IL5RA, Jak2
  IL5/IL5RA/JAK2 = complex of IL5, IL5RA, Jak2
Evidence (PubMed): 8496674, 9192627, 8483502, 1732409, 1495999, 1833065, 7721873, 2065657, 10880230, 9516124
Followed by: step 2

(2) Complex assembly
Reaction: 2 IL5/IL5RA/JAK2 [integral to membrane] + CSF2RB (dimer) [integral to membrane] -> IL5/IL5RA/CSF2RB (hexamer)/JAK2/JAK2 {active, form 3} [clathrin-coated vesicle]
Activators (+): the process endocytosis
Where:
  CSF2RB (dimer) = complex of 2 CSF2RB
  IL5/IL5RA/CSF2RB (hexamer)/JAK2/JAK2 {active, form 3} = complex of 2 IL5, 2 CSF2RB, 2 Jak2 {O4'-phospho-L-tyrosine at 1007}, 2 IL5RA
Evidence (PubMed): 7957082, 11207369, 17227823, 10753826, 8671609, 18511572, 10477723, 7721873, 1833065, 7525847, 7542592, 10736232, 9516124, 16754968
Followed by: step 3, step 14, step 8, step 11

(3)
Reaction: STAT5 -> STAT5-active (STAT5A) {active} [cytoplasm]
Catalysed by: IL5/IL5RA/CSF2RB (hexamer)/JAK2/JAK2 {active, form 3} [clathrin-coated vesicle]
Where:
  STAT5 = any of STAT5A, STAT5B
  STAT5-active (STAT5A) {active} = any of STAT5A {active, O4'-phospho-L-tyrosine at 694}, STAT5B {active, O4'-phospho-L-tyrosine at 699}
Evidence (PubMed): 7720707, 8671609
Followed by: step 4

(4) Complex assembly
Reaction: 2 STAT5-active (STAT5A) {active} -> STAT5 (dimer)-active {active}
Takes place in: cytoplasm
Where:
  STAT5 (dimer)-active {active} = any of STAT5B (dimer) {active, form 1}, STAT5A/B (dimer) {active}, STAT5A (dimer) {active, form 1}
  STAT5B (dimer) {active, form 1} = complex of 2 STAT5B {O4'-phospho-L-tyrosine at 699}
  STAT5A (dimer) {active, form 1} = complex of 2 STAT5A {O4'-phospho-L-tyrosine at 694}
Evidence (PubMed): 7720707, 8671609
Followed by: step 5

(5) Transport
Reaction: STAT5 (dimer)-active {active} [cytoplasm] -> STAT5 (dimer)-active {active} [nucleus]
Evidence (PubMed): 7720707, 8671609
Followed by: step 6, step 7, regulation of isotype switching to IgG isotypes

(6) Gene expression
Product: CISH
Activators (+): STAT5 (dimer)-active {active} [nucleus]
Evidence (PubMed): 11245630, 11867689

(7) Gene expression
Product: PIM1
Activators (+): STAT5 (dimer)-active {active} [nucleus]
Evidence (PubMed): 15528381, 11867689

(8)
Reaction: IL5/IL5RA/CSF2RB (hexamer)/JAK2/JAK2 {active, form 3} [clathrin-coated vesicle] -> IL5/IL5RA/CSF2RB (hexamer)/JAK2/JAK2 {active, form 2}
Where:
  IL5/IL5RA/CSF2RB (hexamer)/JAK2/JAK2 {active, form 2} = complex of 2 CSF2RB {O4'-phospho-L-tyrosine at 628}, 2 IL5, 2 Jak2 {O4'-phospho-L-tyrosine at 1007}, 2 IL5RA
Evidence (PubMed): 9254654
Followed by: step 9

(9) Complex assembly
Reaction: IL5/IL5RA/CSF2RB (hexamer)/JAK2/JAK2 {active, form 2} + SHP2 (PTPN11) -> IL5/IL5RA/CSF2RB (hexamer)/JAK2/JAK2/SHP2 {active}
Where:
  IL5/IL5RA/CSF2RB (hexamer)/JAK2/JAK2/SHP2 {active} = complex of 2 CSF2RB {O4'-phospho-L-tyrosine at 628}, 2 IL5, SHP2 (PTPN11) {O4'-phospho-L-tyrosine}, 2 Jak2 {O4'-phospho-L-tyrosine at 1007}, 2 IL5RA
Evidence (PubMed): 9254654
Followed by: step 10

(10) Complex assembly
Reaction: Grb2 + IL5/IL5RA/CSF2RB (hexamer)/JAK2/JAK2/SHP2 {active} -> IL5/IL5RA/CSF2RB (hexamer)/JAK2/JAK2/SHP2/GRB2 {active}
Where:
  IL5/IL5RA/CSF2RB (hexamer)/JAK2/JAK2/SHP2/GRB2 {active} = complex of 2 CSF2RB {O4'-phospho-L-tyrosine at 628}, 2 IL5, SHP2 (PTPN11) {O4'-phospho-L-tyrosine}, 2 Jak2 {O4'-phospho-L-tyrosine at 1007}, 2 IL5RA, Grb2
Evidence (PubMed): 9254654
Followed by: negative regulation of apoptosis

(11)
Reaction: IL5/IL5RA/CSF2RB (hexamer)/JAK2/JAK2 {active, form 3} [clathrin-coated vesicle] -> IL5/IL5RA/CSF2RB (hexamer)/JAK2/JAK2 {active, form 4}
Where:
  IL5/IL5RA/CSF2RB (hexamer)/JAK2/JAK2 {active, form 4} = complex of 2 IL5, 2 Jak2 {O4'-phospho-L-tyrosine at 1007}, 2 IL5RA, 2 CSF2RB {O4'-phospho-L-tyrosine at 593}
Evidence (PubMed): 10362354
Followed by: step 12

(12) Transport with reaction
Reaction: PI3K {form 2} [cytoplasm] -> PI3K {active, form 1} [plasma membrane]
Catalysed by: IL5/IL5RA/CSF2RB (hexamer)/JAK2/JAK2 {active, form 4}
Where:
  PI3K {form 2} = complex of P110-alpha (PIK3CA), PIK3R1
  PI3K {active, form 1} = complex of P110-alpha (PIK3CA), PIK3R1
Evidence (PubMed): 10362354
Followed by: step 13, negative regulation of apoptosis

(13) Complex assembly
Inputs: PI3K {active, form 1}
Takes place in: plasma membrane
Evidence (PubMed): 10362354

(14)
Reaction: IL5/IL5RA/CSF2RB (hexamer)/JAK2/JAK2 {active, form 3} -> IL5/IL5RA/CSF2RB (hexamer)/JAK2/JAK2 {active, form 1}
Takes place in: clathrin-coated vesicle
Where:
  IL5/IL5RA/CSF2RB (hexamer)/JAK2/JAK2 {active, form 1} = complex of 2 IL5, 2 CSF2RB {ubiquitinylated lysine}, 2 Jak2 {O4'-phospho-L-tyrosine at 1007}, 2 IL5RA
Evidence (PubMed): 17227823, 11748263, 18511572
Followed by: proteasomal ubiquitin-dependent protein catabolic process

(15) Complex assembly
Reaction: 2 IL5/IL5RA + CSF2RB (dimer) [integral to membrane] -> IL5/IL5RA/CSF2RB (hexamer) [integral to membrane]
Activators (+): the process endocytosis
Where:
  IL5/IL5RA = complex of IL5, IL5RA
  IL5/IL5RA/CSF2RB (hexamer) = complex of 2 IL5, 2 CSF2RB, 2 IL5RA
Evidence (PubMed): 7957082, 11207369, 10753826, 10477723, 1833065, 7721873, 10736232, 7542592, 16754968
Followed by: step 16

(16) Complex assembly
Reaction: IL5/IL5RA/CSF2RB (hexamer) [integral to membrane] + Lyn -> IL5/IL5RA/CSF2RB (hexamer)/LYN {active} [membrane raft]
Where:
  IL5/IL5RA/CSF2RB (hexamer)/LYN {active} = complex of 2 IL5, Lyn {O4'-phospho-L-tyrosine}, 2 CSF2RB, 2 IL5RA
Evidence (PubMed): 7525847, 11823534, 9973406, 10395690
Followed by: negative regulation of apoptosis, eosinophil differentiation

(17) Complex assembly
Reaction: IL5 [extracellular region] + IL5RA/Syntenin -> IL5/IL5RA/Syntenin {active} [early endosome]
Where:
  IL5RA/Syntenin = complex of IL5RA, Syntenin (SDCBP)
  IL5/IL5RA/Syntenin {active} = complex of IL5, IL5RA, Syntenin (SDCBP)
Evidence (PubMed): 8496674, 11498591, 9192627, 8483502, 1732409, 1495999, 1833065, 7721873, 2065657, 10880230, 19654410
Followed by: cell proliferation

Genes (14): CISH, CSF2RB, GRB2, IL5, IL5RA, JAK2, LYN, PIK3CA, PIK3R1, PIM1, PTPN11, SDCBP, STAT5A, STAT5B

Name of the pathway: IL5-mediated signaling events
NCI-Nature Pathway Interaction Database il5_pathway

Outcomes:
- regulation of isotype switching to IgG isotypes: activators (+): STAT5 (dimer)-active {active}
- eosinophil differentiation: activators (+): IL5/IL5RA/CSF2RB (hexamer)/LYN {active}
- negative regulation of apoptosis: activators (+): Eosinophil
- negative regulation of apoptosis: activators (+): IL5/IL5RA/CSF2RB (hexamer)/JAK2/JAK2/SHP2/GRB2 {active}
- negative regulation of apoptosis: activators (+): IL5/IL5RA/CSF2RB (hexamer)/LYN {active}
- proteasomal ubiquitin-dependent protein catabolic process: activators (+): IL5/IL5RA/CSF2RB (hexamer)/JAK2/JAK2 {active, form 1}
- cell proliferation: activators (+): IL5/IL5RA/Syntenin {active}